Pathway of metabolism and synthesis of omega-3, omega-6, and omega-9 PUFAs (adapted and modified from Lee et
The essentiality of arachidonic acid and docosahexaenoic acid. Hau D. Le, et al. Prostaglandins Leukot Essent Fatty Acids. ;81(2-3):165-170. PMC3361712, F1

Pathway of metabolism and synthesis of omega-3, omega-6, and omega-9 PUFAs (adapted and modified from Lee et. al.) ()
